Regulon: MalR regulon
Organism: Staphylococcus aureus subsp. aureus N315
Source: RegPrecise 3
Regulator type: Transcription factor
Regulation mode: repressor
Size: 9 genes in 2 operons
Method: comparative genomics reconstruction; positions are relative to the first gene's start codon
Biological process: Maltose utilization; Maltodextrin utilization
Effector: Maltose
Regulator family: LacI
Regulator locus tag: SA1339
Regulog: MalR - Staphylococcaceae

Regulated operons:
- malR-malA. Site: TTATGCAATCGTTTGCACAA at -112 (score 6.9). Genes: malR (SA1339): Maltose operon transcriptional repressor MalR, LacI family; malA (SA1338): Alpha-glucosidase (EC 3.2.1.20).
- mdxK-mdxE-mdxF-mdxG-gfoA-gfoB-gfoI. Site: TTGTGCAAACGTTTTCACAA at -66 (score 6.7). Genes: mdxK (SA0206): Maltose/maltodextrin transport ATP-binding protein; mdxE (SA0207): Maltose/maltodextrin ABC transporter, substrate binding protein; mdxF (SA0208): Maltose/maltodextrin ABC transporter, permease protein; mdxG (SA0209): Maltose/maltodextrin ABC transporter, permease protein; gfoA (SA0210): putative glucose dehydrogenase A; gfoB (SA0211): putative glucose dehydrogenase B; gfoI (SA0212): putative sugar isomerase.
